MNXR137840: 3-(7'-methylthio)heptylmalate oxidoreductase (decarboxylating)

Reaction: CO2 + 2-Oxo-10-methylthiodecanoic acid = 3-(7'-Methylthio)heptylmalic acid
Not balanced or not checked.
EC numbers: 1.1.1.-

The same reaction in each source database:
- ModelSEED rxn13983 (3-(7'-methylthio)heptylmalate oxidoreductase (decarboxylating); R08646): 3-(7'-Methylthio)heptylmalate = CO2 + H+ + 10-Methylthio-2-decanoic acid
- ModelSEED rxn27018 (RXNQT-4178.d; 3-(7'-methylthio)heptylmalate oxidoreductase (decarboxylating)): 3-(7'-Methylthio)heptylmalate = CO2 + H+ + 10-Methylthio-2-decanoic acid
